# MsmR - Bacillales

Organism: Bacillales
Source: RegPrecise 3
Regulator type: Transcription factor
Regulation mode: repressor
Genomes: Bacillus subtilis subsp. subtilis str. 168 (5 genes); Bacillus halodurans C-125 (5 genes); Bacillus licheniformis DSM 13 (5 genes); Bacillus pumilus SAFR-032 (5 genes); Bacillus amyloliquefaciens FZB42 (5 genes)
Most common sites: TATTGTAACCGCTTACTTTT, TATTGAAAACGCTTACCCTA, TATTGAAAACTTTTACCTTG, AAATGAAAGCGCTTTTTATT, ACTTGAAAGCGCTTTACCAA, TGTTGAAAACGCTTACTCTC

Regulated gene orthologs, most conserved first:
- msmR (Transcriptional regulator of alpha-galactoside utilization, LacI family): 5 of 5 genomes (BSU30260, BH2227, BLi01139, BPUM_1754, RBAM_027180)
- msmE (Multiple sugar ABC transporter, stachyose-binding protein): 5 of 5 genomes (BSU30270, BH2226, BLi01140, BPUM_1753, RBAM_027190)
- msmF (Multiple sugar ABC transporter, membrane-spanning permease protein MsmF): 5 of 5 genomes (BSU30280, BH2225, BLi01141, BPUM_1752, RBAM_027200)
- msmG (Multiple sugar ABC transporter, membrane-spanning permease protein MsmG): 5 of 5 genomes (BSU30290, BH2224, BLi01142, BPUM_1751, RBAM_027210)
- melA (Alpha-galactosidase (EC 3.2.1.22)): 4 of 5 genomes (BSU30300, BLi01143, BPUM_1750, RBAM_027220)
- agaL (Alpha-galactosidase (EC 3.2.1.22)): 1 of 5 genomes (BH2223)

Biological process: Alpha-galactosides utilization
Effector: Alpha-galactosides
Regulator family: LacI
